Ddx17: innate immunity interactions
Curated in InnateDB. Organism: Mus musculus.

- Complex of 291 interactors (physical association; G3bp1 rna, Mug1 rna, Sepsecs rna, Kif24 rna, Rtn3 rna, Tmem210 rna, Bpifb5 rna, Bcas1 rna, Mamld1 rna, 4933411K16Rik rna, Mfge8 rna, Tead3 rna, Cope rna, P4htm rna, Dnttip1 rna, Rab11fip2 rna, Dnajc10 rna, Src rna, Fbxo28 rna, Fstl4 rna, Mrpl15 rna, Zc3h10 rna, Mob3b rna, Mt4 rna, Bdkrb1 rna, Hmox1 rna, 6030452D12Rik rna, Ubr3 rna, Ikbke rna, Ctnna1 rna, Dcaf7 rna, Kndc1 rna, Camk1g rna, Dcaf5 rna, Hira rna, Ranbp2 rna, Kpnb1 rna, Mink1 rna, BC025446 rna, 1700019G17Rik rna, Ddx17 rna, Taar9 rna, Pgf rna, Mapk8ip2 rna, Rps2 rna, Slc25a4 rna, Chid1 rna, Slc25a1 rna, Pycrl rna, Tmprss3 rna, Gm6460 rna, Draxin rna, Tnxb rna, Fus rna, Rangap1 rna, Stk17b rna, Gtpbp6 rna, Fgfr4 rna, Miox rna, 2310061C15Rik rna, Tnrc6c rna, Nlrc5 rna, Epn1 rna, Dlst rna, Neu1 rna, Asb13 rna, Rere rna, Luc7l2 rna, Srsf1 rna, Ccnc rna, Ebf4 rna, Chd4 rna, Mknk2 rna, Hadh rna, Scarf2 rna, 2310036O22Rik rna, Acsf2 rna, Cxcr4 rna, Ddi2 rna, Mtch2 rna, Zfp692 rna, Ifngr2 rna, March6 rna, Rundc3a rna, Snhg3 rna, Kpna2 rna, Sox15 rna, BC005537 rna, Hdac10 rna, Pcsk7 rna, Npm3 rna, Pfkl rna, Gabarap rna, Serpina10 rna, Ddx51 rna, Sdk2 rna, Csnk1g2 rna, Pi4ka rna, Rnf115 rna, Sumo3 rna, Gnpat rna, Masp2 rna, Tbrg4 rna, Vamp2 rna, Sdf2l1 rna, Alg9 rna, Cth rna, Parvg rna, Tssk5 rna, Sh3rf1 rna, Zranb2 rna, Sec24c rna, Recql5 rna, Psmd6 rna, Parl rna, Rsl24d1 rna, Rnf5 rna, Mdn1 rna, Rab4b rna, Rexo1 rna, Thumpd3 rna, Atp13a2 rna, Pou2af1 rna, Timm23 rna, Chd3 rna, Tmbim6 rna, Ifrd2 rna, Srsf5 rna, Gnas rna, Smg5 rna, Hnrnpab rna, Mal rna, Pex19 rna, Srpr rna, Rnf4 rna, Olfr1163 rna, Traf2 rna, Bap1 rna, Aspa rna, Shisa5 rna, Acaca rna, Ddx50 rna, Olfr684 rna, Rbx1 rna, Coq6 rna, Dtnb rna, Eif4g1 rna, Morc2a rna, Opn5 rna, Anapc2 rna, Lrrc33 rna, Rabggtb rna, Pdia6 rna, Tcf3 rna, Glt8d1 rna, Wdr61 rna, Inhbb rna, Adnp2 rna, Ilf3 rna, Ubp1 rna, Ranbp3 rna, R3hdm1 rna, Mcm7 rna, Xrn2 rna, Hiat1 rna, Mcm4 rna, Pa2g4 rna, P2rx4 rna, Dand5 rna, Slc29a1 rna, Elovl1 rna, Ccna2 rna, Rbm38 rna, Dtymk rna, Appbp2 rna, ORF61 rna, Mef2d rna, Mkrn1 rna, Tkt rna, Ddx49 rna, Dgkz rna, Amy1 rna, Nat10 rna, Ankzf1 rna, Cabin1 rna, Ptp4a2 rna, Lactb2 rna, Pml rna, Imp3 rna, Polr2d rna, Bst2 rna, Emd rna, 2010204K13Rik rna, D4Wsu53e rna, Lrrc71 rna, Rcl1 rna, Arhgap23 rna, Ahcy rna, Bhlhe40 rna, Cyb5r1 rna, Bag3 rna, Ivns1abp rna, Lphn1 rna, Ak2 rna, Spcs3 rna, Tug1 rna, Nedd8 rna, B4galt1 rna, Pitpnm2 rna, 2410001C21Rik rna, Actc1 rna, Rasal1 rna, Rnf123 rna, TDPOZ1 rna, 1300001I01Rik rna, Xrcc6bp1 rna, Rer1 rna, Cyb5b rna, Pcnp rna, Stmn1 rna, Nup62 rna, Gna11 rna, Ncapd2 rna, Dpp7 rna, Vipas39 rna, Arfgap1 rna, Cd72 rna, Mll2 rna, Klhdc2 rna, Mll3 rna, Rmnd1 rna, 2810008D09Rik rna, Wdr77 rna, Slc35c2 rna, Tlk2 rna, Pdcd6 rna, Irf3 rna, Rgl2 rna, Rrnad1 rna, Clk1 rna, BC005624 rna, Zcchc17 rna, Fermt3 rna, Dync1li1 rna, Ing4 rna, Ace rna, Mettl22 rna, Tef rna, Dnaja3 rna, Pafah1b3 rna, Pdcd11 rna, Atp2a1 rna, Sall1 rna, Ctsa rna, Atg4d rna, Rbm6 rna, Slc25a12 rna, Psmb7 rna, Dctn2 rna, Ino80 rna, Chtop rna, Fbxl3 rna, Bmi1 rna, Csnk1d rna, Arl1 rna, Clcn4-2 rna, Tuba3a rna, Oxct1 rna, Trim25 rna, Tbc1d23 rna, Pnp rna, Mbtd1 rna, Trim11 rna, Akt3 rna, Kif1c rna, Prpsap1 rna, Smap2 rna, Larp1 rna, Olfr456 rna, Supt4h1 rna, Spata2 rna, Uhrf1bp1l rna, Sae1 rna). rna immunoprecipitation, B cell, spleen, PMID 23553835
- Ddx58 interacts with Ddx17 (physical association; Ddx17 rna). rna immunoprecipitation, B cell, spleen, PMID 23553835